An enzyme

Reaction
* cinnamyl alcohol + NADP+ = cinnamaldehyde + NADPH + H+

Reactions in KEGG
* Coniferyl alcohol + NADP+ <=> Coniferyl aldehyde + NADPH + H+ (R02593)
* Sinapyl alcohol + NADP+ <=> Sinapoyl aldehyde + NADPH + H+ (R03918)
* 5-Hydroxyconiferaldehyde + NADPH + H+ <=> 5-Hydroxyconiferyl alcohol + NADP+ (R06570)
* Caffeic aldehyde + NADPH + H+ <=> Caffeyl alcohol + NADP+ (R06571)
* 4-Hydroxycinnamyl aldehyde + NADPH + H+ <=> 4-Coumaryl alcohol + NADP+ (R07437)
* Cinnamaldehyde + NADPH + H+ <=> Cinnamyl alcohol + NADP+ (R03054)

Substrates
* cinnamyl alcohol; NADP+

Products
* cinnamaldehyde; NADPH; H+

Pathways
* Phenylpropanoid biosynthesis (map00940)
* Metabolic pathways (map01100)
* Biosynthesis of secondary metabolites (map01110)

This enzyme is cinnamyl-alcohol dehydrogenase.
EC 1.1.1.195
Class: Oxidoreductases > Acting on the CH-OH group of donors > With NAD+ or NADP+ as acceptor
Systematic name: cinnamyl-alcohol:NADP+ oxidoreductase
Also called: cinnamyl alcohol dehydrogenase; CAD (ambiguous)

Comment
* Acts on coniferyl alcohol, sinapyl alcohol, 4-coumaryl alcohol and cinnamyl alcohol (cf. EC 1.1.1.194 coniferyl-alcohol dehydrogenase).

Orthologs
* cinnamyl-alcohol dehydrogenase (CAD, K00083): Arabidopsis CAD1, CAD2, CAD3, ATCAD4, CAD5, CAD6, ELI3-1, ELI3-2, CAD9
* cinnamyl-alcohol dehydrogenase (K22395): Arabidopsis AT1G30760, MEE23

History
* EC 1.1.1.195 created 1984

References
* Sarni F et al. Purification and properties of cinnamoyl-CoA reductase and cinnamyl alcohol dehydrogenase from poplar stems (Populus X euramericana). Eur J Biochem 139:259-65 (1984) PMID:6365550
* Wyrambik D and Grisebach H. Purification and properties of isoenzymes of cinnamyl-alcohol dehydrogenase from soybean-cell-suspension cultures. Eur J Biochem 59:9-15 (1975) PMID:1250
* Wyrambik D and Grisebach H. Enzymic synthesis of lignin precursors. Further studies on cinnamyl-alcohol dehydrogenase from soybean-cell-suspension cultures. Eur J Biochem 97:503-9 (1979) PMID:572771
